A KEGG ortholog group

[Reactions catalysed]
* Decaprenol phosphate + 5-Phospho-alpha-D-ribose 1-diphosphate <=> trans,octacis-Decaprenylphospho-beta-D-ribofuranose 5-phosphate + Diphosphate (R10095)

[Functional classification]
* KEGG Orthology (KO) > Brite Hierarchies > Protein families: metabolism > Prenyltransferases
* Enzymes > 2. Transferases > 2.4  Glycosyltransferases > 2.4.2  Pentosyltransferases > 2.4.2.45  this ortholog
* Prenyltransferases > Compound prenylation > DPPR synthase

Name of this ortholog: decaprenyl-phosphate phosphoribosyltransferase
KEGG ortholog K14136
EC: 2.4.2.45

[Genes in model organisms]
* Mycobacterium tuberculosis H37Rv: ubiA

[Cross-references]
* COG: COG0382

[References]
* Huang H et al. Identification and active expression of the Mycobacterium tuberculosis gene encoding 5-phospho-{alpha}-d-ribose-1-diphosphate: decaprenyl-phosphate 5-phosphoribosyltransferase, the first enzyme committed to decaprenylphosphoryl-d-arabinose synthesis. J Biol Chem 280:24539-43 (2005) doi:10.1074/jbc.M504068200
